Organism: Pelagibacter ubique (strain HTCC1062)

Sub-pathway: protein N(6)-(lipoyl)lysine from octanoyl-[acyl-carrier-protein]
Step 1 of 2: Octanoyltransferase, gene lipB (SAR11_1090), UniProt Q4FLP4, EC 2.3.1.181
  octanoyl-[ACP] + L-lysyl-[protein] = N(6)-octanoyl-L-lysyl-[protein] + holo-[ACP] + H(+) [RHEA:17665]
  Location: Cytoplasm
  Function: Catalyzes the transfer of endogenously produced octanoic acid from octanoyl-acyl-carrier-protein onto the lipoyl domains of lipoate-dependent enzymes. Lipoyl-ACP can also act as a substrate although octanoyl-ACP is likely to be the physiological substrate.
  Evidence for the pathway: by sequence model
Step 2 of 2: Lipoyl synthase, gene lipA (SAR11_0941), UniProt Q4FM35, EC 2.8.1.8
  [[Fe-S] cluster scaffold protein carrying a second [4Fe-4S](2+) cluster] + N(6)-octanoyl-L-lysyl-[protein] + 2 oxidized [2Fe-2S]-[ferredoxin] + 2 S-adenosyl-L-methionine + 4 H(+) = [[Fe-S] cluster scaffold protein] + N(6)-[(R)-dihydrolipoyl]-L-lysyl-[protein] + 4 Fe(3+) + 2 hydrogen sulfide + 2 5'-deoxyadenosine + 2 L-methionine + 2 reduced [2Fe-2S]-[ferredoxin] [RHEA:16585]
  Cofactors: [4Fe-4S] cluster
  Location: Cytoplasm
  Function: Catalyzes the radical-mediated insertion of two sulfur atoms into the C-6 and C-8 positions of the octanoyl moiety bound to the lipoyl domains of lipoate-dependent enzymes, thereby converting the octanoylated domains into lipoylated derivatives.
  Evidence for the pathway: by sequence model

Pathway: protein lipoylation via endogenous pathway (protein modification) in Pelagibacter ubique (strain HTCC1062).
